AI506816 (MGI:MGI:2140929)
Organism: Mus musculus
Type: Gene Ontology causal activity model

Annotated activities:
- AI506816 acts causally upstream of or within response to wounding [expression pattern: PMID 24917243]